Organism: Escherichia fergusonii (strain ATCC 35469 / DSM 13698 / CCUG 18766 / IAM 14443 / JCM 21226 / LMG 7866 / NBRC 102419 / NCTC 12128 / CDC 0568-73)

Sub-pathway: L-glutamate and succinate from L-arginine
Step 1 of 5: Arginine N-succinyltransferase, gene astA (EFER_1318), UniProt B7LQ45, EC 2.3.1.109
  succinyl-CoA + L-arginine = N(2)-succinyl-L-arginine + CoA + H(+) [RHEA:15185]
  Function: Catalyzes the transfer of succinyl-CoA to arginine to produce N(2)-succinylarginine.
  Evidence for the pathway: by sequence model
Step 2 of 5: N-succinylarginine dihydrolase, gene astB (EFER_1320), UniProt B7LQ47, EC 3.5.3.23
  N(2)-succinyl-L-arginine + 2 H2O + 2 H(+) = N(2)-succinyl-L-ornithine + 2 NH4(+) + CO2 [RHEA:19533]
  Evidence for the pathway: by sequence model
Step 3 of 5: Succinylornithine transaminase, gene astC (EFER_1317), UniProt B7LQ44, EC 2.6.1.81
  N(2)-succinyl-L-ornithine + 2-oxoglutarate = N-succinyl-L-glutamate 5-semialdehyde + L-glutamate [RHEA:16953]
  Cofactors: pyridoxal 5'-phosphate
  Evidence for the pathway: by sequence model
Step 4 of 5: N-succinylglutamate 5-semialdehyde dehydrogenase, gene astD (EFER_1319), UniProt B7LQ46, EC 1.2.1.71
  N-succinyl-L-glutamate 5-semialdehyde + NAD(+) + H2O = N-succinyl-L-glutamate + NADH + 2 H(+) [RHEA:10812]
  Function: Catalyzes the NAD-dependent reduction of succinylglutamate semialdehyde into succinylglutamate.
  Evidence for the pathway: by sequence model
Step 5 of 5: Succinylglutamate desuccinylase, gene astE (EFER_1321), UniProt B7LQ48, EC 3.5.1.96
  N-succinyl-L-glutamate + H2O = L-glutamate + succinate [RHEA:15169]
  Cofactors: Zn(2+)
  Function: Transforms N(2)-succinylglutamate into succinate and glutamate.
  Evidence for the pathway: by sequence model

Pathway: L-arginine degradation via AST pathway (amino-acid degradation) in Escherichia fergusonii (strain ATCC 35469 / DSM 13698 / CCUG 18766 / IAM 14443 / JCM 21226 / LMG 7866 / NBRC 102419 / NCTC 12128 / CDC 0568-73).
